ModelSEED model template for Gram-negative bacteria, version 7. Each reaction is followed by the functional roles that bring it into a model.

ATP + NAD => NADH + H+ + 3'-Keto-3'-deoxy-ATP (rxn03938; gapfilling)
L-Tyrosine + 3'-Amino-3'-deoxy-AMP <=> H2O + N6,N6,O-Trimethylpuromycin-5'-phosphate (rxn03941; gapfilling)
Acetyl-CoA + N6,N6,O-Trimethylpuromycin-5'-phosphate => CoA + H+ + N-Acetyl-N6,N6,O-tridemethylpuromycin-5'-phosphate (rxn03942; conditional)
S-Adenosyl-L-methionine + N-Acetyl-N6,N6,O-tridemethylpuromycin-5'-phosphate <=> S-Adenosyl-homocysteine + H+ + N-Acetyl-N6,O-didemethylpuromycin-5'-phosphate (rxn03943; conditional)
S-Adenosyl-L-methionine + N-Acetyl-N6,O-didemethylpuromycin-5'-phosphate <=> S-Adenosyl-homocysteine + H+ + N-Acetyl-O-demethylpuromycin-5'-phosphate (rxn03944; conditional)
S-Adenosyl-L-methionine + N-Acetyl-O-demethylpuromycin <=> S-Adenosyl-homocysteine + H+ + N-Acetylpuromycin (rxn03946; conditional)
H2O + N-Acetylpuromycin <=> Acetate + Puromycin (rxn03947; gapfilling)

Name of this pathway: Puromycin biosynthesis